Activation, JAK/STAT pathway leads to Activation, TGF-beta pathway
Key event relationship 1369, AOP-Wiki
Upstream event: Activation, JAK/STAT pathway
Downstream event: Activation, TGF-beta pathway

Part of:
- Janus kinase (JAK)/Signal transducer and activator of transcription (STAT) and Transforming growth factor (TGF)-beta pathways activation leading to reproductive failure (AOP 208)